Pathway: L-leucine biosynthesis
Organism: Brucella canis (strain ATCC 23365 / NCTC 10854 / RM-666)

Class: Amino-acid biosynthesis

Sub-pathway: L-leucine from 3-methyl-2-oxobutanoate
Step 2 of 4: 3-isopropylmalate dehydratase large subunit, gene leuC (BCAN_A1950), UniProt A9M8P2, EC 4.2.1.33
  (2R,3S)-3-isopropylmalate = (2S)-2-isopropylmalate [RHEA:32287]
  Cofactors: [4Fe-4S] cluster
  Function: Catalyzes the isomerization between 2-isopropylmalate and 3-isopropylmalate, via the formation of 2-isopropylmaleate.
  Evidence for the pathway: by sequence model
Step 2 of 4: 3-isopropylmalate dehydratase small subunit, gene leuD (BCAN_B0901), UniProt A9MCG4, EC 4.2.1.33
  (2R,3S)-3-isopropylmalate = (2S)-2-isopropylmalate [RHEA:32287]
  Function: Catalyzes the isomerization between 2-isopropylmalate and 3-isopropylmalate, via the formation of 2-isopropylmaleate.
  Evidence for the pathway: by sequence model
